PipR regulon
Streptococcus uberis 0140J, RegPrecise 3

Biological process: Phage infection protein
Regulator family: TetR
Regulator locus tag: SUB1816
Regulog: PipR - Streptococcaceae
Regulator type: Transcription factor
Size: 2 genes in 2 operons
Method: comparative genomics reconstruction; positions are relative to the first gene's start codon

Regulated operons:
Operon pip
  Sites: ATTAGACAATGTGTCTAAA at -111 (score 5.9); TTTATAAAGAATGTCCATT at -32 (score 4.8)
  pip (SUB1815): Phage infection protein
Operon pipR
  Sites: AATGGACATTCTTTATAAA at -117 (score 4.8); TTTAGACACATTGTCTAAT at -38 (score 5.9)
  pipR (SUB1816): Transcriptional regulator, TetR family
